KCNQ3: pathway-derived functional interactions
Reactome functional interaction network. Organism: Homo sapiens.

KCNQ3 acts on and is inhibited (-) by [activation, inhibition] PRKG1, PRKG2, TRPC3, TRPC5, TRPV4.
KCNQ3 is functionally linked, without direction, to [same complex, shared input] ANK1, ANK2, NFASC, NRCAM, SPTA1, SPTAN1, SPTB, SPTBN1, SPTBN2, SPTBN4, SPTBN5.
KCNQ3 is functionally linked, without direction, to [same complex] KCNAB1, KCNAB2, KCNAB3.